EC 2.3.2.2: gamma-glutamyltransferase (BRENDA) (part 7 of 15)
Reaction: a (5-L-glutamyl)-peptide + an amino acid = a peptide + a 5-L-glutamyl amino acid
KM in Bacillus licheniformis: 0.021 mM for 5-L-glutamyl-4-nitroanilide [Lin 2006]; 0.07 mM for 5-L-glutamyl-4-nitroanilide (wild-type, pH 8.0, 40°C) [Lyu 2009]; 0.09 mM for 5-L-glutamyl-4-nitroanilide (mutant T417S, pH 8.0, 40°C) [Lyu 2009]; 0.11 mM for 5-L-glutamyl-4-nitroanilide (mutant T399S, pH 8.0, 40°C) [Lyu 2009]; 0.22 mM for 5-L-glutamyl-4-nitroanilide (monomeric 30-kDa enzyme, at pH 11.0, in the presence of subtilisin, at 80°C) [Tiwary 2010]; 0.25 mM for 5-L-glutamyl-4-nitroanilide (heterodimeric 67-kDa enzyme, at pH 8.0, in the absence of subtilisin, at 60°C) [Tiwary 2010]; 5.2 mM for 5-L-glutamyl-4-nitroanilide (monomeric 30-kDa enzyme, at pH 8.0, in the absence of subtilisin, at 60°C) [Tiwary 2010]; 0.08 mM for 5-L-glutamyl-4-nitroanilide (in 1 mM MgCl2, 50 mM Tris-HCl buffer (pH 8.0), at 40°C) [Chang 2010]; enzyme kinetics analysis is done according to the ping-pong mechanism when both the substrates L-gamma-glutamyl-4-nitroanilide and glycyl-glycine are used [Bindal 2017]; 0.3 mM for L-gamma-glutamyl-4-nitroanilide (recombinant mutant R109F, pH 9.0, 60°C) [Bindal 2017]; 0.4 mM for L-gamma-glutamyl-4-nitroanilide (recombinant mutant R109E, pH 9.0, 60°C) [Bindal 2017]; 0.4 mM for L-gamma-glutamyl-4-nitroanilide (recombinant mutant R109S, pH 9.0, 60°C) [Bindal 2017]; 0.4 mM for L-gamma-glutamyl-4-nitroanilide (recombinant wild-type enzyme, pH 9.0, 60°C) [Bindal 2017]; 0.7 mM for glycylglycine (recombinant mutant R109E, pH 9.0, 60°C) [Bindal 2017]; 0.7 mM for L-gamma-glutamyl-4-nitroanilide (recombinant mutant R109K, pH 9.0, 60°C) [Bindal 2017]; 0.8 mM for glycylglycine (recombinant mutant R109F, pH 9.0, 60°C) [Bindal 2017]; 0.94 mM for glycylglycine (recombinant wild-type enzyme, pH 9.0, 60°C) [Bindal 2017]; 1.5 mM for glycylglycine (recombinant mutant R109K, pH 9.0, 60°C) [Bindal 2017]; 1.6 mM for glycylglycine (recombinant mutant R109S, pH 9.0, 60°C) [Bindal 2017]; 8.2 mM for L-gamma-glutamyl-4-nitroanilide (recombinant mutant R109L, pH 9.0, 60°C) [Bindal 2017]; 10.6 mM for L-gamma-glutamyl-4-nitroanilide (recombinant mutant R109M, pH 9.0, 60°C) [Bindal 2017]; 0.42 mM for L-gamma-glutamyl-4-nitroanilide (recombinant wild-type enzyme, pH 9.0, 40°C) [Lin 2016]; 0.58 mM for L-gamma-glutamyl-4-nitroanilide (recombinant mutant N450D, pH 9.0, 40°C) [Lin 2016]; 0.58 mM for L-gamma-glutamyl-4-nitroanilide (recombinant mutant N450Q, pH 9.0, 40°C) [Lin 2016]; 0.69 mM for L-gamma-glutamyl-4-nitroanilide (recombinant mutant N450A, pH 9.0, 40°C) [Lin 2016]; 0.76 mM for L-gamma-glutamyl-4-nitroanilide (recombinant mutant N450K, pH 9.0, 40°C) [Lin 2016]
KM in Bacillus licheniformis: steady-state kinetics of purified free enzyme BLGGT and purified immobilized enzyme CMS-GGT [Bindal 2016]
kcat in Bacillus licheniformis: 0.105 s-1 for 5-L-glutamyl-4-nitroanilide [Lin 2006]; 1.42 s-1 for 5-L-glutamyl-4-nitroanilide (mutant T399S, pH 8.0, 40°C) [Lyu 2009]; 24.24 s-1 for 5-L-glutamyl-4-nitroanilide (mutant T417S, pH 8.0, 40°C) [Lyu 2009]; 109.5 s-1 for 5-L-glutamyl-4-nitroanilide (wild-type, pH 8.0, 40°C) [Lyu 2009]; 97 s-1 for 5-L-glutamyl-4-nitroanilide (in 1 mM MgCl2, 50 mM Tris-HCl buffer (pH 8.0), at 40°C) [Chang 2010]; 1.7 s-1 for L-gamma-glutamyl-4-nitroanilide (recombinant mutant R109E, pH 9.0, 60°C) [Bindal 2017]; 1.7 s-1 for L-gamma-glutamyl-4-nitroanilide (recombinant mutant R109F, pH 9.0, 60°C) [Bindal 2017]; 8.3 s-1 for L-gamma-glutamyl-4-nitroanilide (recombinant mutant R109L, pH 9.0, 60°C) [Bindal 2017]; 21.7 s-1 for L-gamma-glutamyl-4-nitroanilide (recombinant mutant R109M, pH 9.0, 60°C) [Bindal 2017]; 95 s-1 for L-gamma-glutamyl-4-nitroanilide (recombinant mutant R109S, pH 9.0, 60°C) [Bindal 2017]; 106.7 s-1 for L-gamma-glutamyl-4-nitroanilide (recombinant wild-type enzyme, pH 9.0, 60°C) [Bindal 2017]; 305 s-1 for L-gamma-glutamyl-4-nitroanilide (recombinant mutant R109K, pH 9.0, 60°C) [Bindal 2017]; 8.93 s-1 for L-gamma-glutamyl-4-nitroanilide (recombinant mutant N450K, pH 9.0, 40°C) [Lin 2016]; 16.04 s-1 for L-gamma-glutamyl-4-nitroanilide (recombinant wild-type enzyme, pH 9.0, 40°C) [Lin 2016]; 21.74 s-1 for L-gamma-glutamyl-4-nitroanilide (recombinant mutant N450Q, pH 9.0, 40°C) [Lin 2016]; 123.65 s-1 for L-gamma-glutamyl-4-nitroanilide (recombinant mutant N450A, pH 9.0, 40°C) [Lin 2016]; 175.52 s-1 for L-gamma-glutamyl-4-nitroanilide (recombinant mutant N450D, pH 9.0, 40°C) [Lin 2016]
kcat/KM in Bacillus licheniformis: 13 mM-1 s-1 for 5-L-glutamyl-4-nitroanilide (mutant T399S, pH 8.0, 40°C) [Lyu 2009]; 269.5 mM-1 s-1 for 5-L-glutamyl-4-nitroanilide (mutant T417S, pH 8.0, 40°C) [Lyu 2009]; 1504 mM-1 s-1 for 5-L-glutamyl-4-nitroanilide (wild-type, pH 8.0, 40°C) [Lyu 2009]; 1245 mM-1 s-1 for 5-L-glutamyl-4-nitroanilide (in 1 mM MgCl2, 50 mM Tris-HCl buffer (pH 8.0), at 40°C) [Chang 2010]; 1.01 mM-1 s-1 for L-gamma-glutamyl-4-nitroanilide (recombinant mutant R109L, pH 9.0, 60°C) [Bindal 2017]; 2.05 mM-1 s-1 for L-gamma-glutamyl-4-nitroanilide (recombinant mutant R109M, pH 9.0, 60°C) [Bindal 2017]; 4.25 mM-1 s-1 for L-gamma-glutamyl-4-nitroanilide (recombinant mutant R109E, pH 9.0, 60°C) [Bindal 2017]; 5.67 mM-1 s-1 for L-gamma-glutamyl-4-nitroanilide (recombinant mutant R109F, pH 9.0, 60°C) [Bindal 2017]; 237.5 mM-1 s-1 for L-gamma-glutamyl-4-nitroanilide (recombinant mutant R109S, pH 9.0, 60°C) [Bindal 2017]; 266.75 mM-1 s-1 for L-gamma-glutamyl-4-nitroanilide (recombinant wild-type enzyme, pH 9.0, 60°C) [Bindal 2017]; 435.7 mM-1 s-1 for L-gamma-glutamyl-4-nitroanilide (recombinant mutant R109K, pH 9.0, 60°C) [Bindal 2017]; 11.75 mM-1 s-1 for L-gamma-glutamyl-4-nitroanilide (recombinant mutant N450K, pH 9.0, 40°C) [Lin 2016]; 37.48 mM-1 s-1 for L-gamma-glutamyl-4-nitroanilide (recombinant mutant N450Q, pH 9.0, 40°C) [Lin 2016]; 38.19 mM-1 s-1 for L-gamma-glutamyl-4-nitroanilide (recombinant wild-type enzyme, pH 9.0, 40°C) [Lin 2016]; 179.02 mM-1 s-1 for L-gamma-glutamyl-4-nitroanilide (recombinant mutant N450A, pH 9.0, 40°C) [Lin 2016]; 302.62 mM-1 s-1 for L-gamma-glutamyl-4-nitroanilide (recombinant mutant N450D, pH 9.0, 40°C) [Lin 2016]
Specific activity in Bacillus licheniformis: 0.2 µmol/min/mg (mutant derived from truncation of 132 bp at the 5' end, pH 8.0, 40°C) [Lin 2008]; 0.8 µmol/min/mg (mutant derived from truncation of 129 bp at the 5' end, pH 8.0, 40°C) [Lin 2008]; 1.3 µmol/min/mg (mutant derived from truncation of 36 bp at the 5' end, pH 8.0, 40°C) [Lin 2008]; 51.9 µmol/min/mg (wild-type, pH 8.0, 40°C) [Lin 2008]; 1.25 µmol/min/mg (mutant T399S, pH 8.0, 40°C) [Lyu 2009]; 12.7 µmol/min/mg (mutant T417S, pH 8.0, 40°C) [Lyu 2009]; 83.7 µmol/min/mg (wild-type, pH 8.0, 40°C) [Lyu 2009]; 250.09 µmol/min/mg (purified free enzyme, pH and temperature not specified in the publication) [Bindal 2016]; 10.4 µmol/min/mg (purified recombinant His6-tagged enzyme, substrates L-gamma-glutamyl-4-nitroanilide and glycylglycine, pH 9.0, 40°C) [Lee 2017]
Function in Bacillus licheniformis: evolution (gamma-glutamyl transpeptidase enzyme (GGT) is a member of the N-terminal nucleophile hydrolase superfamily) [Bindal 2017]; GGT enzymes follow a ping-pong mechanism of enzyme catalysis wherein the second substrate binds only when the first substrate is already bound to the enzyme and forms an enzyme-substrate complex. The C-alpha carboxyl group interacts with Arg109, Ser460 and Ser461 and the C-alpha amino group forms contacts with Glu438 and Asp441 while the side chain carboxylic group is oriented towards Thr399, Gly481, and Gly482. Arg109 interacts with C-alpha carboxyl group of the substrate [Bindal 2017]; physiological function (gamma-glutamyl transpeptidase (GGT) catalyzes the transfer of the gamma-glutamyl moiety from donor compounds such as L-glutamine (Gln) and glutathione (GSH) to an acceptor) [Bindal 2017]; evolution (Bacillus licheniformis gamma-glutamyltranspeptidase (BlGGT) belongs to N-terminal nucleophile hydrolase superfamily in which all inclusive members are synthetized as single-chain precursors, and then self-processed to form mature enzymes) [Lin 2016]; the binding of L-glutamate occurs in a concave site lined by residues Arg109,Thr399, Glu438, Asp441, Ser460, Ser461, Gly481, and Gly482. Asn450 interacts with Asp441 by a hydrogenbond and consequently binds with Arg109 and Glu438 through the hydrogen bond network to hold the substrate in the properposition, suggesting that this residue can be also important for the catalytic function of BlGGT. The putative active residue is Thr399. Superimposition of the catalytic environment of wild-type and mutant enzymes, overview [Lin 2016]; physiological function (gamma-glutamyltranspeptidase (GGT) catalyzes the cleavage of gamma-glutamyl compounds and the transfer of gamma-glutamyl moiety to water or to amino acid/peptide acceptors) [Lee 2017]
Localisation in Bacillus licheniformis: extracellular [Lee 2017, Saini 2021]
Post-translational modification in Bacillus licheniformis: proteolytic modification (the enzyme is synthetized as single-chain precursor, and then self-processes to form the mature enzyme. Analysis of autocatalytic processing of recombinant mutant enzymes expressed in Escherichia coli strain M15) [Lin 2016]; proteolytic modification (the GGT heterodimeric enzyme is generated via autocatalytic cleavage from a precursor) [Lee 2017]
Variants in Bacillus licheniformis: expression of full length gene and six truncations lacking 36, 129, 132, 135, 144, and 174 bp, respectively, at the 5' end in Escherichia coli. Mutant proteins derived from genes lacking 135 and 144 bp show no enzymatic activity. Mutants derived of truncations of 36. 129, 132 process autocatalytically their precursors into alpha- und beta-subunits at 4°C [Lin 2008]; T399A (complete loss of enzymatic activity) [Lyu 2009]; T399C (complete loss of enzymatic activity) [Lyu 2009]; T399S (dramatic reduction in activity) [Lyu 2009]; T399S (precursor is able to precede a time-dependent autocatalytic process to generate the 44.9 and 21.7 kDa subunits of mature enzyme) [Lyu 2009]; T417A (complete loss of enzymatic activity) [Lyu 2009]; T417A (precursor is able to precede a time-dependent autocatalytic process to generate the 44.9 and 21.7 kDa subunits of mature enzyme, processed enzyme lacks activity) [Lyu 2009]; T417K (complete loss of enzymatic activity) [Lyu 2009]; T417S (dramatic reduction in activity) [Lyu 2009]; T417S (precursor is able to precede a time-dependent autocatalytic process to generate the 44.9 and 21.7 kDa subunits of mature enzyme) [Lyu 2009]; deletion of up to nine amino acid residues from the C-terminal end of the enzyme definitely affects its autocatalytic activity [Chang 2010]; R109E (site-directed mutagenesis, the mutation reduces the enzyme's affinity for L-Gln) [Bindal 2017]; R109F (site-directed mutagenesis, the mutation reduces the enzyme's affinity for L-Gln) [Bindal 2017]; R109K (site-directed mutagenesis of the catalytic residue results in low enzyme consumption, the mutation reduces the enzyme's affinity for L-Gln. The Arg109Lys mutant has increased transpeptidation activity and catalytic efficiency compared to the other R109 mutants. The Arg109Lys mutant shows high conversion rates for L-theanine synthesis as well) [Bindal 2017]; R109L (site-directed mutagenesis, the mutation reduces the enzyme's affinity for L-Gln, highly reduced transpeptidase activity compared to wild-type) [Bindal 2017]; R109M (site-directed mutagenesis of the catalytic residue results in reduced activity and high salt stability of the mutant, the mutation reduces the enzyme's affinity for L-Gln. The Arg109Met mutant shows increased hydrolytic activity as it completely alters the binding of L-Gln at the active site. Also, the salt stability of the mutant enzyme is significantly improved. Highly reduced transpeptidase activity compared to wild-type) [Bindal 2017]
Variants in Bacillus licheniformis: R109S (site-directed mutagenesis, the mutation reduces the enzyme's affinity for L-Gln) [Bindal 2017]; the transpeptidase-specialized mutants (N450D and N450Q) of enzyme GGT are employed for the biocatalytic synthesis of L-theanine (gamma-glutamyl-L-ethylamide). Preparative biocatalytic synthesis of L-theanine from a reaction mixture of L-Gln, ethanolamine, and borate buffer, pH 10.5, 37°C. Use of L-theanine as one kind of gamma-glutamyl donor for the transpeptidation action by the enzyme. The L-theanine production by wild-type BlGGT, mutant N450D, and mutant N450Q at pH 10.5 results in the individual yields of 56, 88, and 61%, respectively. The product yield is proportionally increased with the L-Gln concentration and reaches a maximum at a donor substrate concentration of 250 mM [Chi 2019]; N450D (site-directed mutagenesis, the mutant shows increased theanine biosynthetic activity compared to wild-type) [Chi 2019]; N450Q (site-directed mutagenesis, the mutant's theanine biosynthetic activity is similar to wild-type) [Chi 2019]; T399A (site-directed mutagenesis, precursor mimic mutant, structure analysis) [Chi 2019]; molecular modeling of mutant enzymes using the X-ray crystal structures of BlGGT (PDB ID 4OTT) and T399A-BlGGT (PDB ID 4Y23) as templates. GdnHCl-induced denaturation of BlGGT and its variants, overview [Lin 2016]; N450A (site-directed mutagenesis, the mutant shows about 4.7fold increased catalytic efficiency compared to wild-type) [Lin 2016]; N450D (site-directed mutagenesis, the mutant shows about 8fold increased catalytic efficiency compared to wild-type) [Lin 2016]; N450K (site-directed mutagenesis, N450K exhibits 81% increase in KM and 44.3% decrease in kcat compared to wild-type, leading to a profound reduction in its catalytic efficiency) [Lin 2016]; N450R (site-directed mutagenesis, the mutant shows a significant reduction in the catalytic activity compared to wild-type) [Lin 2016]; T399A (site-directed mutagenesis, mutant structure analysis and comparison) [Lin 2016]; easy and efficient method for GGT enzyme immobilization, preparation of thermo- and salt-tolerant chitosan cross-linked gamma-glutamyl transpeptidase from Bacillus licheniformis strain ER15, overview. The purified native enzyme is covalently immobilized onto chitosan microspheres (CMS) standardized with respect to pH, enzyme load, and time. Immobilization efficiency of 11.9 U/mg dry weight of microsphere is obtained in Tris-HCl, pH 9.0, at 18°C in 4 h. Immobilized enzyme CMS-GGT exhibits improved thermal stability (t1/2 of 70.7 min at 60°C), activity in a broader pH range and improved salt stability in 18% (3 M) sodium chloride solution as compared to free enzyme. Both free and immobilized enzymes specifically convert glutamine to glutamic acid in a mixture of amino acids. CMS-GGT has a better shelf life and high recyclability retaining 90% catalytic efficiency up to 10 reaction cycles compared to free enzyme. For long-term storage, CMS-GGT can be disinfected using either sodium azide or sodium hypochlorite solution without affecting the enzyme activity [Bindal 2016]
Subunits in Bacillus licheniformis: x * 40475 + x * 20517, calculated from sequence [Lin 2006]; x * 41000 + x * 22000, SDS-PAGE [Lin 2006]; monomer or heterodimer (two active enzyme forms of 30000 Da and 67000 Da) [Tiwary 2010]; heterodimer [Chang 2010, Lee 2017]; heterodimer (1 * 45000, large subunit, + 1 * 22000, small subunit, His6-tagged enzyme, SDS-PAGE) [Bindal 2017]; heterodimer (in the crystal structure of BlGGT, the large subunit contains a globular domain consisting of 14 alpha-helices, six small 310 helices and 11 beta-strands, and the small subunit comprises of 3 alpha-helices, two small 310 helices and 11 beta-strands. Furthermore, both subunits provide strands to a nearly flat beta-sheet that constitutes the core of the heterodimeric arrangement. Unlike their structural consistency, the primary structure of GGT enzymes displays a great degree of variability) [Lin 2016]
Molecular weight in Bacillus licheniformis: 20517 Da (x * 40475 + x * 20517, calculated from sequence) [Lin 2006]; 22000 Da (x * 41000 + x * 22000, SDS-PAGE) [Lin 2006]; 40475 Da (x * 40475 + x * 20517, calculated from sequence) [Lin 2006]; 41000 Da (x * 41000 + x * 22000, SDS-PAGE) [Lin 2006]; 60970 Da (calculated from sequence) [Lin 2006]; 30000 Da (one of two active enzyme forms, gel filtration) [Tiwary 2010]; 67000 Da (one of two active enzyme forms, gel filtration) [Tiwary 2010]; 65230 Da (analytical ultracentrifugation) [Chang 2010]
pH optimum in Bacillus licheniformis: 6-8 [Lin 2006, Lee 2017]; 8 (monomeric 30-kDa enzyme and heterodimeric 67000-Da enzyme, in the absence of subtilisin) [Tiwary 2010]; 11 (monomeric 30-kDa enzyme, in presence of subtilisin) [Tiwary 2010]; 8 (recombinant enzyme mutant R109M) [Bindal 2017]; 9 (recombinant enzyme mutants R109S and R109K) [Bindal 2017]; 9-10 (recombinant wild-type enzyme) [Bindal 2017]; 9 (optimal pH for gamma-Glu-Phe synthesis) [Chi 2017]; 10.5 [Chi 2019]; 9 [Lee 2018, Lin 2016]; 9 (free and immobilized enzymes) [Bindal 2016]
pH range in Bacillus licheniformis: 4-13 (pH 4.0: about 50% of maximal activity, pH 13: about 40% of maximal activity) [Lin 2006]; 7-11 [Tiwary 2010]; 5-12 (active at, profile overview) [Lee 2018]; 5-11 (over 40% of maximal activity within this range for the free enzyme, profile overview) [Bindal 2016]; 5-12 (over 60% of maximal activity within this range for the immobilized enzyme, profile overview) [Bindal 2016]
Temperature optimum in Bacillus licheniformis: 40 °C [Lin 2006, Lin 2016, Lee 2017]; 60 °C (monomeric 30-kDa enzyme and heterodimeric 67000-Da enzyme, in the absence of subtilisin) [Tiwary 2010]; 70 °C (monomeric 30-kDa enzyme, in presence of subtilisin) [Tiwary 2010]; 60 °C (recombinant enzyme mutants R109K and R109M) [Bindal 2017]; 70 °C (recombinant wild-type enzyme) [Bindal 2017]; 50 °C [Chi 2017, Lee 2018]; 37 °C (assay at) [Chi 2019]; 60 °C (free and immobilized enzymes) [Bindal 2016]
Temperature range in Bacillus licheniformis: 30-50 °C (30°C: about 85% of maximal activity, 50°C: about 80% of maximal activity) [Lin 2006]; 30-70 °C (active at, inactivation above, profile overview) [Lee 2018]; 40-80 °C (about 60% of maximal activity at 40°C for free and immobilized enzyme, 30% of maximal activity at 80°C for the free enzyme, 75% for the immbilized enzyme, profile overview) [Bindal 2016]
pH stability in Bacillus licheniformis: 1-3 (30 min, 4°C, about 75% loss of activity) [Lin 2006]; 4 (30 min, 4°C, about 80% loss of activity) [Lin 2006]; 5 (30 min, 4°C, about 20% loss of activity) [Lin 2006]; 6-8 (30 min, 4°C, stable) [Lin 2006]; 9-12 (30 min, 4°C, about 25% loss of activity) [Lin 2006]; 5-12 (free and immobilized enzymes, stable at with 90-100% activity remaining) [Bindal 2016]
Thermal stability in Bacillus licheniformis: 40 °C (30 min, pH 8.0, stable below) [Lin 2006]; 45 °C (30 min, pH 8.0, about 60% loss of activity) [Lin 2006]; 50 °C (30 min, complete inactivation) [Lin 2006]; 60 °C (the monomeric 30-kDa enzyme has a half-life of 240 min and 120 min at 60°C in the absence and presence of subtilisin, respectively. The heterodimeric 67-kDa enzyme has a half-life of 20 min at 60°C in the absence of subtilisin) [Tiwary 2010]; 59.5-70 °C (the melting temperature of enzyme BlGGT is around 59.5°C, the irreversible denaturation of this enzyme occurs at 70°C) [Chi 2017]
Stability in Bacillus licheniformis: transpeptidase activity is salt-sensitive [Tiwary 2010]; GdnHCl-induced denaturation of BlGGT and its variants, overview [Lin 2016]
Cloning in Bacillus licheniformis: expression of His6-tagged enzyme in Escherichia coli M15 [Lin 2006]; expression in Escherichia coli [Lin 2008, Saini 2021]; expressed in Escherichia coli M15 cells [Chang 2010]; gene ggt, sequence comparisons, recombinant expression of Strep-tagged wild-type and mutant enzymes in Escherichia coli strain BL21(DE3) [Bindal 2017]; gene ggt, recombinant expression of His-tagged enzyme GGT in Escherichia coli strain M15 [Chi 2017]; gene ggt, recombinant expression of His6-tagged wild-type and mutant enzymes in Escherichia coli strain M15, the recombinant BlGGT confers the ability to catalyze the synthesis of gamma-L-glutamyl-S-allyl-L-cysteine, gamma-glutamyl-L-phenylalanine, and gamma-glutamyl-L-leucine [Chi 2019]; gene ggt, sequence comparisons, recombinant expression of His-tagged wild-type and mutant enzymes in Escherichia coli strain M15 [Lin 2016]; gene BaGGT469, sequence comparisons, recombinant expression of extracellular C-terminally His6-tagged enzyme in Escherichia coli strain BL21(DE3) [Lee 2017]
Purification in Bacillus licheniformis: recombinant [Lin 2006]; Q-Sepharose column chromatography and G-75 Sephadex gel filtration [Tiwary 2010]; Ni2+-NTA resin column chromatography [Chang 2010]; recombinant Strep-tagged wild-type and mutant enzymes from Escherichia coli strain BL21(DE3) by affinity chromatography and ultrafiltration, to homogeneity [Bindal 2017]; recombinant His-tagged GGT from Escherichia coli strain M15 by nickel affinity chromatography [Chi 2017]; recombinant His6-tagged wild-type and mutant enzymes from Escherichia coli strain M15 to near homogeneity by nickel affinity chromatography [Chi 2019]; recombinant His-tagged wild-type and mutant enzymes from Escherichia coli strain M15 by nickel affinity chromatography [Lin 2016]; native extracellular enzyme 4.6fold from Bacillus licheniformis strain ER15 by ultrafiltration, gel filtration, ion exchange chromatography, and dialysis, with 50.11% yield [Bindal 2016]; recombinant extracellular C-terminally His6-tagged enzyme from Escherichia coli strain BL21(DE3) by nickel affinity chromatography [Lee 2017]; one-step purification, Ni-NTA affinity chromatography utilizing N-terminal His6 tag [Saini 2021]
Application in Bacillus licheniformis: synthesis (using recombinant Bacillus licheniformis gamma-glutamyltranspeptidase (BlGGT) in a straightforward procedure for the biocatalytic synthesis of gamma-glutamyl-phenylalanine (gamma-Glu-Phe), qualitative analysis of reaction products, mass spectrometry/nuclear magnetic resonance analyses) [Chi 2017]; food industry (development of an enzymatic method involving Bacillus licheniformis GGT (BlGGT) for the synthesis of gamma-glutamyl-L-leucine (gamma-Glu-Leu) from glutamine and leucine, since the mass production of Kokumi peptides from natural resources in high purity generally involves several tedious and inefficient operation processes. Parameter optimization of the BlGGT-catalyzed reaction for the biocatalytic synthesis of this Kokumi-imparting molecule) [Lee 2018]; synthesis (high potentiality of BlGGT-catalyzed reaction in the synthesis of gamma-glutamyl compounds in variety of biotechnological and pharmaceutical applications) [Lee 2018]; synthesis (enzymatic synthesis of L-theanine) [Saini 2021]
Names used in Bacillus licheniformis: gamma-glutamyl transpeptidase [Tiwary 2010, Chang 2010, Bindal 2017, Bindal 2016, Saini 2021]; GGT [Tiwary 2010, Chang 2010, Bindal 2017, Lee 2017, Saini 2021]; BlGGT [Bindal 2017, Chi 2017, Lin 2016, Bindal 2016]; gamma-glutamyltranspeptidase [Chi 2017, Chi 2019, Lee 2018, Lin 2016, Lee 2017]; BlGGT13 [Lee 2017]; see also EC 3.4.19.13 [Lee 2017]

Protein in Bacillus subtilis: natto strain NR-1 [Ogawa 1991]; 168 [Minami 2003a]; studied in [Minami 2003b, Wu 2006, Balakrishna 2014b, Ni 2017, Saini 2021]; Q83XQ6 (NAFM5) [Kimura 2004]; ggt (P54422) [Wada 2010, Balakrishna 2014a, Calvio 2018, Lee 2017]
Natural substrates and products in Bacillus subtilis: glutathione + an amino acid -> L-cysteinylglycine + a 5-L-glutamyl-amino acid (involved in polyglutamic acid synthesis) [Ogawa 1991]; poly(gamma-glutamic acid) + H2O -> D-Glu + L-Glu (the enzyme is involved in the degradation of capsule poly-gamma-glutamate to supply stationary-phase cells with constituent glutamates. Successive hydrolysis from the amino-terminal end) [Kimura 2004]; (5-L-glutamyl)-peptide + an amino acid -> peptide + a 5-L-glutamyl amino acid [Balakrishna 2014a]; a (5-L-glutamyl)-peptide + an amino acid -> a peptide + a 5-L-glutamyl amino acid [Calvio 2018, Ni 2017, Lee 2017]
Substrates and products in Bacillus subtilis: (5-L-glutamyl)-peptide + acceptor + H+ -> peptide + 5-L-glutamyl amino acid (concurrent reaction: hydrolase reaction with H2O as acceptor) [Ogawa 1991]; (5-L-glutamyl)-peptide + acceptor + H+ -> peptide + 5-L-glutamyl amino acid (donors are Glu, alpha-L-Glu-L-Ala) [Ogawa 1991]; (5-L-glutamyl)-peptide + acceptor + H+ -> peptide + 5-L-glutamyl amino acid (dipeptides are better acceptors than free amino acids) [Ogawa 1991]; (5-L-glutamyl)-peptide + acceptor + H+ -> peptide + 5-L-glutamyl amino acid (concurrent reaction: autotranspeptidation with another donor molecule as acceptor) [Ogawa 1991]; (5-L-glutamyl)-peptide + acceptor + H+ -> peptide + 5-L-glutamyl amino acid (acceptor specificity, overview) [Ogawa 1991]; (5-L-glutamyl)-peptide + acceptor + H+ -> peptide + 5-L-glutamyl amino acid (donor specificity, overview) [Ogawa 1991]; 5-L-glutamine + 5-L-glutamine -> 5-poly-glutamic acid + glutamate [Ogawa 1991]; 5-L-glutamyglycylglycine + acceptor -> glycylglycine + 5-L-glutamyl-acceptor [Ogawa 1991]; 5-L-glutamyl-4-nitroanilide + glycylglycine -> 4-nitroaniline + 5-L-glutamylglycylglycine [Ogawa 1991]; 5-L-glutamyl-4-nitroanilide + Gly -> 4-nitroaniline + 5-L-glutamyl-Gly (37.8% of the transpeptidase activity with 5-L-glutamyl-4-nitroanilide and Gly-Gly) [Minami 2003a]; 5-L-glutamyl-4-nitroanilide + Gly-Gly -> 4-nitroaniline + 5-L-glutamyl-Gly-Gly [Minami 2003a, Wu 2006]; 5-L-glutamyl-4-nitroanilide + H2O -> 4-nitroaniline + Glu [Minami 2003a]; 5-L-glutamyl-4-nitroanilide + L-Ala -> 4-nitroaniline + 5-L-glutamyl-L-Ala (9.1% of the transpeptidase activity with 5-L-glutamyl-4-nitroanilide and Gly-Gly) [Minami 2003a]; 5-L-glutamyl-4-nitroanilide + L-Arg -> 4-nitroaniline + 5-L-glutamyl-L-Arg (21.4% of the transpeptidase activity with 5-L-glutamyl-4-nitroanilide and Gly-Gly) [Minami 2003a]; 5-L-glutamyl-4-nitroanilide + L-Asn -> 4-nitroaniline + 5-L-glutamyl-L-Asn (24.5% of the transpeptidase activity with 5-L-glutamyl-4-nitroanilide and Gly-Gly) [Minami 2003a]; 5-L-glutamyl-4-nitroanilide + L-Asp -> 4-nitroaniline + 5-L-glutamyl-L-Asp (20.4% of the transpeptidase activity with 5-L-glutamyl-4-nitroanilide and Gly-Gly) [Minami 2003a]; 5-L-glutamyl-4-nitroanilide + L-Cys -> 4-nitroaniline + 5-L-glutamyl-L-Cys (11.1% of the transpeptidase activity with 5-L-glutamyl-4-nitroanilide and Gly-Gly) [Minami 2003a]; 5-L-glutamyl-4-nitroanilide + L-Gln -> 4-nitroaniline + 5-L-glutamyl-L-Gln (5.4% of the transpeptidase activity with 5-L-glutamyl-4-nitroanilide and Gly-Gly) [Minami 2003a]
Substrates and products in Bacillus subtilis: 5-L-glutamyl-4-nitroanilide + L-Glu -> 4-nitroaniline + 5-L-glutamyl-L-Glu (8.1% of the transpeptidase activity with 5-L-glutamyl-4-nitroanilide and Gly-Gly) [Minami 2003a]; 5-L-glutamyl-4-nitroanilide + L-His -> 4-nitroaniline + 5-L-glutamyl-L-His (35.7% of the transpeptidase activity with 5-L-glutamyl-4-nitroanilide and Gly-Gly) [Minami 2003a]; 5-L-glutamyl-4-nitroanilide + L-Ile -> 4-nitroaniline + 5-L-glutamyl-L-Ile (19.5% of the transpeptidase activity with 5-L-glutamyl-4-nitroanilide and Gly-Gly) [Minami 2003a]; 5-L-glutamyl-4-nitroanilide + L-Leu -> 4-nitroaniline + 5-L-glutamyl-L-Leu (21.1% of the transpeptidase activity with 5-L-glutamyl-4-nitroanilide and Gly-Gly) [Minami 2003a]; 5-L-glutamyl-4-nitroanilide + L-Lys -> 4-nitroaniline + 5-L-glutamyl-L-Lys (11.2% of the transpeptidase activity with 5-L-glutamyl-4-nitroanilide and Gly-Gly) [Minami 2003a]; 5-L-glutamyl-4-nitroanilide + L-Met -> 4-nitroaniline + 5-L-glutamyl-L-Met (50.6% of the transpeptidase activity with 5-L-glutamyl-4-nitroanilide and Gly-Gly) [Minami 2003a]; 5-L-glutamyl-4-nitroanilide + L-Phe -> 4-nitroaniline + 5-L-glutamyl-L-Phe (38.4% of the transpeptidase activity with 5-L-glutamyl-4-nitroanilide and Gly-Gly) [Minami 2003a]; 5-L-glutamyl-4-nitroanilide + L-Pro -> 4-nitroaniline + 5-L-glutamyl-L-Pro (12.8% of the transpeptidase activity with 5-L-glutamyl-4-nitroanilide and Gly-Gly) [Minami 2003a]; 5-L-glutamyl-4-nitroanilide + L-Ser -> 4-nitroaniline + 5-L-glutamyl-L-Ser (12.5% of the transpeptidase activity with 5-L-glutamyl-4-nitroanilide and Gly-Gly) [Minami 2003a]; 5-L-glutamyl-4-nitroanilide + L-Thr -> 4-nitroaniline + 5-L-glutamyl-L-Thr (34% of the transpeptidase activity with 5-L-glutamyl-4-nitroanilide and Gly-Gly) [Minami 2003a]; 5-L-glutamyl-4-nitroanilide + L-Trp -> 4-nitroaniline + 5-L-glutamyl-L-Trp (30.9% of the transpeptidase activity with 5-L-glutamyl-4-nitroanilide and Gly-Gly) [Minami 2003a]; 5-L-glutamyl-4-nitroanilide + L-Val -> 4-nitroaniline + 5-L-glutamyl-L-Val (30.5% of the transpeptidase activity with 5-L-glutamyl-4-nitroanilide and Gly-Gly) [Minami 2003a]; 5-L-glutamyl-4-nitroanilide + taurine -> 4-nitroaniline + 5-L-glutamyl-taurine (68.8% of the transpeptidase activity with 5-L-glutamyl-4-nitroanilide and Gly-Gly) [Minami 2003a]; 5-L-glutamyl-L-His + Gly-Gly -> L-His + 5-L-glutamyl-Gly-Gly (106% of the transpeptidase activity with 5-L-glutamyl-4-nitroanilide and Gly-Gly) [Minami 2003a]; 5-L-glutamyl-L-Met + Gly-Gly -> L-Met + 5-L-glutamyl-Gly-Gly (114% of the transpeptidase activity with 5-L-glutamyl-4-nitroanilide and Gly-Gly) [Minami 2003a]
Substrates and products in Bacillus subtilis: 5-L-glutamyl-L-Phe + Gly-Gly -> L-Phe + 5-L-glutamyl-Gly-Gly (103% of the transpeptidase activity with 5-L-glutamyl-4-nitroanilide and Gly-Gly) [Minami 2003a]; 5-L-glutamyl-L-Trp + Gly-Gly -> L-Trp + 5-L-glutamyl-Gly-Gly (127% of the transpeptidase activity with 5-L-glutamyl-4-nitroanilide and Gly-Gly) [Minami 2003a]; 5-L-glutamyl-L-Tyr + Gly-Gly -> L-Tyr + 5-L-glutamyl-Gly-Gly (94.7% of the transpeptidase activity with 5-L-glutamyl-4-nitroanilide and Gly-Gly) [Minami 2003a]; 5-L-glutamyl-L-Val + Gly-Gly -> L-Val + 5-L-glutamyl-Gly-Gly (113% of the transpeptidase activity with 5-L-glutamyl-4-nitroanilide and Gly-Gly) [Minami 2003a]; Gln + H2O -> Glu + NH3 [Minami 2003a]; GSH + Gly-Gly -> ? (98.8% of the transpeptidase activity with 5-L-glutamyl-4-nitroanilide and Gly-Gly) [Minami 2003a]; L-Gln + Gly-Gly -> NH3 + 5-L-glutamyl-Gly-Gly (78.1% of the transpeptidase activity with 5-L-glutamyl-4-nitroanilide and Gly-Gly) [Minami 2003a]; 5-L-glutamyl-4-nitroanilide + glycylglycine -> 4-nitroaniline + 5-L-glutamylglycylglycine (in wild-type enzyme the transpeptidation activity is 2.38times higher than the hydrolysis activity) [Minami 2003b]; 5-L-glutamyl-4-nitroanilide + H2O -> p-nitroaniline + Glu (in wild-type enzyme the transpeptidation activity is 2.38times higher than the hydrolysis activity) [Minami 2003b]; poly(gamma-glutamic acid) + H2O -> D-Glu + L-Glu (successive hydrolysis from the amino-terminal end) [Kimura 2004]; 5-L-glutamyl-4-nitroanilide + Arg -> 4-nitroaniline + 5-L-glutamyl-Arg (113.6% of the activity with Gly-Gly) [Wu 2006]; 5-L-glutamyl-4-nitroanilide + Asn -> 4-nitroaniline + 5-L-glutamyl-Asn (39.3% of the activity with Gly-Gly) [Wu 2006]; 5-L-glutamyl-4-nitroanilide + Asp -> 4-nitroaniline + 5-L-glutamyl-Asp (4.5% of the activity with Gly-Gly) [Wu 2006]; 5-L-glutamyl-4-nitroanilide + Cys -> 4-nitroaniline + 5-L-glutamyl-Cys (46.9% of the activity with Gly-Gly) [Wu 2006]; 5-L-glutamyl-4-nitroanilide + DL-Phe -> 4-nitroaniline + 5-L-glutamyl-DL-Phe (39.9% of the activity with Gly-Gly) [Wu 2006]; 5-L-glutamyl-4-nitroanilide + Glu -> 4-nitroaniline + 5-L-glutamyl-Glu (4.4% of the activity with Gly-Gly) [Wu 2006]; 5-L-glutamyl-4-nitroanilide + Gly -> 4-nitroaniline + 5-L-glutamyl-Gly (33.2% of the activity with Gly-Gly) [Wu 2006]; 5-L-glutamyl-4-nitroanilide + His -> 4-nitroaniline + 5-L-glutamyl-His (82.9% of the activity with Gly-Gly) [Wu 2006]; 5-L-glutamyl-4-nitroanilide + Ile -> 4-nitroaniline + 5-L-glutamyl-Ile (20.7% of the activity with Gly-Gly) [Wu 2006]

References:
[Ogawa 1991] Ogawa, Y.; Hosoyama, H.; Hamano, M.; Motai, H. Purification and properties of gamma-glutamyltranspeptidase from Bacillus subtilis (natto) (1991), Agric. Biol. Chem., 55, 2971-2977.
[Minami 2003a] Minami, H.; Suzuki, H.; Kumagai, H. Salt-tolerant gamma-glutamyltranspeptidase from Bacillus subtilis 168 with glutaminase activity (2003), Enzyme Microb. Technol., 32, 431-438.
[Minami 2003b] Minami, H.; Suzuki, H.; Kumagai, H. A mutant Bacillus subtilis gamma-glutamyltranspeptidase specialized in hydrolysis activity (2003), FEMS Microbiol. Lett., 224, 169-173.
[Kimura 2004] Kimura, K.; Tran, L.S.; Uchida, I.; Itoh, Y. Characterization of Bacillus subtilis gamma-glutamyltransferase and its involvement in the degradation of capsule poly-gamma-glutamate (2004), Microbiology, 150, 4115-4123.
[Lin 2006] Lin, L.L.; Chou, P.R.; Hua, Y.W.; Hsu, W.H. Overexpression, one-step purification, and biochemical characterization of a recombinant gamma-glutamyltranspeptidase from Bacillus licheniformis (2006), Appl. Microbiol. Biotechnol., 73, 103-112.
[Wu 2006] Wu, Q.; Xu, H.; Zhang, L.; Yao, J.; Ouyang, P. Production, purification and properties of gamma-glutamyltranspeptidase from a newly isolated Bacillus subtilis NX-2 (2006), J. Mol. Catal. B, 43, 113-117.
[Lin 2008] Lin, L.L.; Yang, L.Y.; Hu, H.Y.; Lo, H.F. Influence of N-terminal truncations on the functional expression of Bacillus licheniformis gamma-glutamyltranspeptidase in recombinant Escherichia coli (2008), Curr. Microbiol., 57, 603-608.
[Lyu 2009] Lyu, R.C.; Hu, H.Y.; Kuo, L.Y.; Lo, H.F.; Ong, P.L.; Chang, H.P.; Lin, L.L. Role of the conserved Thr399 and Thr417 residues of Bacillus licheniformis gamma-Glutamyltranspeptidase as evaluated by mutational analysis (2009), Curr. Microbiol., 59, 101-106.
[Tiwary 2010] Tiwary, E.; Gupta, R. Improved catalytic efficiency of a monomeric gamma-glutamyl transpeptidase from Bacillus licheniformis in presence of subtilisin (2010), Biotechnol. Lett., 32, 1137-1141.
[Chang 2010] Chang, H.P.; Liang, W.C.; Lyu, R.C.; Chi, M.C.; Wang, T.F.; Su, K.L.; Hung, H.C.; Lin, L.L. Effects of C-terminal truncation on autocatalytic processing of Bacillus licheniformis gamma-glutamyl transpeptidase (2010), Biochemistry, 75, 919-929.
[Wada 2010] Wada, K.; Irie, M.; Suzuki, H.; Fukuyama, K. Crystal structure of the halotolerant gamma-glutamyltranspeptidase from Bacillus subtilis in complex with glutamate reveals a unique architecture of the solvent-exposed catalytic pocket (2010), FEBS J., 277, 1000-1009.
[Balakrishna 2014a] Balakrishna, S.; Prabhune, A. Gamma-glutamyl transferases: A structural, mechanistic and physiological perspective (2014), Front. Biol., 9, 51-65.
[Balakrishna 2014b] Balakrishna, S.; Prabhune, A. Effect of pH on the hydrolytic kinetics of gamma-glutamyl transferase from Bacillus subtilis (2014), ScientificWorldJournal, 2014, 216270.
[Bindal 2017] Bindal, S.; Sharma, S.; Singh, T.P.; Gupta, R. Evolving transpeptidase and hydrolytic variants of gamma-glutamyl transpeptidase from Bacillus licheniformis by targeted mutations of conserved residue Arg109 and their biotechnological relevance (2017), J. Biotechnol., 249, 82-90 .
[Chi 2017] Chi, M.; Lo, H.; Lin, M.; Chen, Y.; Lin, L.; Wang, T. Application of Bacillus licheniformis gamma-glutamyltranspeptidase to the biocatalytic synthesis of gamma-glutamyl-phenylalanine (2017), Biocatal. Agricult. Biotechnol., 10, 278-284 .
[Chi 2019] Chi, M.; Lin, M.; Huang, Y.; Chen, Y.; Wang, T.; Lin, L. Enzymatic synthesis of L-theanine from L-glutamine and ethylamine by Bacillus licheniformis gamma-glutamyltranspeptidase and its mutants specialized in transpeptidase activity (2019), Biocatal. Agricult. Biotechnol., 22, 101393 .
[Calvio 2018] Calvio, C.; Romagnuolo, F.; Vulcano, F.; Speranza, G.; Morelli, C. Data for the synthesis of oligo-gamma-glutamylglutamines as model compounds for gamma-glutamyltransferases (GGTs) and for normalization of activities of different GGTs (2018), Data Brief, 21, 576-581 .
[Lee 2018] Lee, Y.; Chi, M.; Lin, M.; Chen, Y.; Lin, L.; Wang, T. Biocatalytic synthesis of gamma-glutamyl-L-leucine, a Kokumi-imparting dipeptide, by Bacillus licheniformis gamma-glutamyltranspeptidase (2018), Food Biotechnol., 32, 130-147 .
[Ni 2017] Ni, F.; Zhang, F.; Yao, Z.; Ye, L.; Sun, Y.; Wang, H.; Zhou, Z.; Zhu, B. Improving the catalytic properties and stability of immobilized gamma-glutamyltranspeptidase by post-immobilization with PharmalyteMT 8-10.5 (2017), Int. J. Biol. Macromol., 105, 1581-1586 .
[Lin 2016] Lin, M.; Chi, M.; Chen, Y.; Wang, T.; Lo, H.; Lin, L. Site-directed mutagenesis of a conserved Asn450 residue of Bacillus licheniformis gamma-glutamyltranspeptidase (2016), Int. J. Biol. Macromol., 91, 416-425 .
[Bindal 2016] Bindal, S.; Gupta, R. Thermo- and salt-tolerant chitosan cross-linked gamma-glutamyl transpeptidase from Bacillus licheniformis ER15 (2016), Int. J. Biol. Macromol., 91, 544-553 .
[Lee 2017] Lee, J.; Lee, J.; Nam, G.; Son, B.; Jang, M.; Lee, S.; Hurh, B.; Kim, T. Heterologous expression and enzymatic characterization of gamma-glutamyltranspeptidase from Bacillus amyloliquefaciens (2017), J. Microbiol., 55, 147-152 .
[Saini 2021] Saini, M.; Kashyap, A.; Bindal, S.; Saini, K.; Gupta, R. Bacterial gamma-glutamyl transpeptidase, an emerging biocatalyst insights into structure-function relationship and its biotechnological applications (2021), Front. Microbiol., 12, 641251.